ECM16 (SGD:S000004735)
Organism: Saccharomyces cerevisiae S288C
Type: Gene Ontology causal activity model

Annotated activities:
- ECM16 has RNA helicase activity [direct assay: PMID 10982841]
- ECM16 acts in maturation of SSU-rRNA from tricistronic rRNA transcript (SSU-rRNA, 5.8S rRNA, LSU-rRNA) [mutant phenotype: PMID 16449634]
- ECM16 acts in ribosome biogenesis [direct assay: PMID 10982841]
Other statements:
- ECM16 (located in mitochondrion) [high throughput direct assay: PMID 14576278]
- ECM16 (located in nucleolus) [high throughput direct assay: PMID 22842922]
- ECM16 (part of 90S preribosome) [high throughput direct assay: PMID 12150911]
- ECM16 (part of small-subunit processome) [direct assay: PMID 12068309]